Equation: an (R)-2-hydroxy-long-chain-fatty acyl-CoA = a long-chain fatty aldehyde + formyl-CoA
Left side:
- an (R)-2-hydroxy-long-chain-fatty acyl-CoA [(R)-2-hydroxy-long-chain-fatty acyl-CoA(4−)]: CHEBI:170012; formula C23H33N7O18P3SR, charge -4; SMILES *[C@@H](O)C(=O)SCCNC(=O)CCNC(=O)[C@H](O)C(C)(C)COP(=O)([O-])OP(=O)([O-])OC[C@H]1O[C@@H](n2cnc3c(N)ncnc32)[C@H](O)[C@@H]1OP(=O)([O-])[O-]
Right side:
- a long-chain fatty aldehyde [long-chain fatty aldehyde]: CHEBI:17176; formula CHOR, charge 0; SMILES *C=O
- formyl-CoA [formyl-CoA(4−)]: CHEBI:57376; formula C22H32N7O17P3S, charge -4; SMILES CC(C)(COP(=O)([O-])OP(=O)([O-])OC[C@H]1O[C@@H](n2cnc3c(N)ncnc32)[C@H](O)[C@@H]1OP(=O)([O-])[O-])[C@@H](O)C(=O)NCCC(=O)NCCSC=O
Reaction SMILES (left to right): *[C@@H](O)C(=O)SCCNC(=O)CCNC(=O)[C@H](O)C(C)(C)COP(=O)([O-])OP(=O)([O-])OC[C@H]1O[C@@H](N2C=NC3=C2N=CN=C3N)[C@H](O)[C@@H]1OP(=O)([O-])[O-]>>*C([H])=O.[H]C(=O)SCCNC(=O)CCNC(=O)[C@H](O)C(C)(C)COP(=O)([O-])OP(=O)([O-])OC[C@H]1O[C@@H](N2C=NC3=C2N=CN=C3N)[C@H](O)[C@@H]1OP(=O)([O-])[O-]
Status: approved, chemically balanced.
General form of 1 reaction(s):
- (2R)-2-hydroxyoctadecanoyl-CoA = heptadecanal + formyl-CoA (RHEA:67448)

Enzymes curated in Swiss-Prot (8 proteins, 8 organisms):
- Homo sapiens (Human): HACL1 (Q9UJ83; physiological direction left-to-right; experimental; PMID:28289220)
- Arabidopsis thaliana (Mouse-ear cress): HACL (Q9LF46; physiological direction left-to-right; by similarity)
- Dictyostelium discoideum (Social amoeba): hacl1 (Q54DA9; physiological direction left-to-right; by similarity)
- Mus musculus (Mouse): Hacl1 (Q9QXE0; physiological direction left-to-right; by similarity)
- Oryza sativa subsp. japonica (Rice): Os01g0505400 (Q0JMH0; physiological direction left-to-right; by similarity)
- Rattus norvegicus (Rat): Hacl1 (Q8CHM7; physiological direction left-to-right; by similarity)
- Saccharomyces cerevisiae (strain ATCC 204508 / S288c) (Baker's yeast): PXP1 (P39994; physiological direction left-to-right; by similarity)
- Schizosaccharomyces pombe (strain 972 / ATCC 24843) (Fission yeast): hac1 (Q9Y7M1; physiological direction left-to-right; by similarity)

Literature: PMID:17956236, PMID:15644336

Enzyme classification: EC 4.1.2.63, 2-hydroxyacyl-CoA lyase
Gene Ontology function: GO:0106359 2-hydroxyacyl-CoA lyase activity
Cross-references: MetaCyc RXN66-475; KEGG R12800
Rhea entry RHEA:67444.
